L-alanine (Homo sapiens): relations recorded in Recon X
The pairs below are inferred automatically from reactions and complexes. Any citations are for those, not for the pair itself.

L-alanine is produced from (R)-3-aminoisobutyric acid [PMID 5773299]; 1,4-dithiothreitol [PMID 10692412]; 2beta,9xi-Dihydroxy-8-oxo-1(10),4,11(13)-germacratrien-12,6alpha-olide [PMID 9355730]; 3-hydroxy-L-kynurenine [PMID 9180257]; Apotransferrin [PMID 17466261]; D-alanine; L-cysteinylglycine [PMID 7892271]; L-glutamate(1-) [PMID 454616, 2088925, 11863375, 15663181]; L-glutamine [PMID 1296212, 3003500, 4762917, 4797019, 4822504, 5059882 and 1 more]; L-kynurenine [PMID 9180257]; L-serine [PMID 6469715, 9783918, 10347152, 10960483]; N-acetyl-L-alanine [PMID 9518469, 12459178, 12594532]; N-formyl-L-kynurenine; Prothrombin [PMID 17466261]; apo-[acyl-carrier protein] [PMID 17466261]; coenzyme A(4-) [PMID 12459178, 12594532]; pyridoxine 5'-phosphate(2-) [PMID 1483038]; pyruvate [PMID 454616, 1296212, 2088925, 3003500, 4762917, 4797019 and 10 more]; selenocysteine [PMID 1483038, 10692412].
L-alanine is used to produce (R)-3-aminoisobutyric acid [PMID 5773299]; 2beta,9xi-Dihydroxy-8-oxo-1(10),4,11(13)-germacratrien-12,6alpha-olide [PMID 9355730]; Apotransferrin [PMID 911815, 10049700, 10574970, 11389679, 11557028, 11564694 and 4 more]; D-alanine; L-cysteinylglycine [PMID 7892271]; L-glutamate(1-) [PMID 454616, 2088925, 11863375, 15663181]; N-acetyl-L-alanine [PMID 9518469, 12459178, 12594532]; Prothrombin [PMID 911815, 10049700, 10574970, 11389679, 11557028, 11564694 and 4 more]; adenosine 5'-monophosphate [PMID 911815, 1874447, 1998498, 2176490, 2785919, 3170595 and 23 more]; apo-[acyl-carrier protein] [PMID 911815, 10049700, 10574970, 11389679, 11557028, 11564694 and 4 more]; coenzyme A(4-) [PMID 12459178, 12594532]; glycine [PMID 1703535, 9038835, 9783918, 15240345]; pyruvate [PMID 454616, 1703535, 2088925, 5773299, 9038835, 9783918 and 3 more]; thioredoxin dithiol [PMID 1874447, 1998498, 2176490, 2785919, 3170595, 10591208 and 8 more].
L-alanine reacts with 2-methyl-3-oxopropanoate [PMID 5773299]; 2-oxoglutarate(2-) [PMID 454616, 2088925, 11863375, 15663181]; L-argininium(1+) [PMID 911815, 8602861, 8661012, 10049700, 10395894, 10574970 and 15 more]; L-asparagine [PMID 911815, 1874447, 1998498, 2176490, 2785919, 3170595 and 23 more]; L-aspartate(1-) [PMID 911815, 1874447, 1998498, 2176490, 2785919, 3170595 and 23 more]; L-cysteine [PMID 911815, 1874447, 1998498, 2176490, 2785919, 3170595 and 23 more]; L-glutamate(1-) [PMID 911815, 1874447, 1998498, 2176490, 2785919, 3170595 and 23 more]; L-glutamine [PMID 911815, 1874447, 1998498, 2176490, 2785919, 3170595 and 23 more]; L-histidine [PMID 911815, 1874447, 1998498, 2176490, 2785919, 3170595 and 23 more]; L-isoleucine [PMID 911815, 1874447, 1998498, 2176490, 2785919, 3170595 and 23 more]; L-leucine [PMID 911815, 1874447, 1998498, 2176490, 2785919, 3170595 and 23 more]; L-lysinium(1+) [PMID 911815, 1874447, 1998498, 2176490, 2785919, 3170595 and 23 more]; L-methionine [PMID 911815, 1874447, 1998498, 2176490, 2785919, 3170595 and 23 more]; L-phenylalanine [PMID 911815, 1874447, 1998498, 2176490, 2785919, 3170595 and 23 more]; L-proline [PMID 911815, 1874447, 1998498, 2176490, 2785919, 3170595 and 23 more]; L-serine [PMID 911815, 1874447, 1998498, 2176490, 2785919, 3170595 and 23 more]; L-threonine [PMID 911815, 1874447, 1998498, 2176490, 2785919, 3170595 and 23 more]; L-tryptophan [PMID 911815, 1874447, 1998498, 2176490, 2785919, 3170595 and 23 more]; L-tyrosine [PMID 911815, 1874447, 1998498, 2176490, 2785919, 3170595 and 23 more]; L-valine [PMID 911815, 1874447, 1998498, 2176490, 2785919, 3170595 and 23 more]; acetate [PMID 9518469]; acetyl-CoA(4-) [PMID 12459178, 12594532]; glutathionate(1-) [PMID 7892271]; glycine [PMID 911815, 1874447, 1998498, 2176490, 2785919, 3170595 and 24 more]; glyoxylate [PMID 1703535, 9038835, 9783918, 15240345].